Drug: Iohexol (JP18/USP/INN)
KEGG drug D01817
Also called: Omnipaque (TN)

[Properties]
  Formula: C19H26I3N3O9
  Exact mass: 820.8803
  Mol weight: 821.14

[Efficacy]
  Diagnostic aid (radiopaque medium)

[Classification]
  Anatomical Therapeutic Chemical (ATC) classification > V VARIOUS > V08 CONTRAST MEDIA > V08A X-RAY CONTRAST MEDIA, IODINATED > V08AB Watersoluble, nephrotropic, low osmolar X-ray contrast media > V08AB02 Iohexol
  Therapeutic category of drugs in Japan > 7  Agents not mainly for therapeutic purpose > 72  Intracorporeal diagnostic agents > 721  X-ray contrast media > 7219  Others
  Drugs listed in the Japanese Pharmacopoeia > Chemicals

[Comment]
  Therapeutic category: 7219
  ATC code: V08AB02
  Product: D01817<JP/US>

[Cross-references]
  CAS: 66108-95-0
  PubChem: 7848879
  LigandBox: D01817
  NIKKAJI: J18.922G
